Reaction: malonyl-CoA methyl ester (MNXM1371172) + carboxyacetyl-[acyl-carrier protein] (MNXM731937) = CO2 (MNXM13) + 3-Oxo-glutaryl-[acyl-carrier protein] methyl ester (MNXM147799) + CoA (MNXM727276)
Not balanced or not checked.
Compounds:
- malonyl-CoA methyl ester (MNXM1371172; chebi:71242), C25H36N7O19P3S, charge -4, SMILES COC(=O)CC(=O)SCCNC(=O)CCNC(=O)C(O)C(C)(C)COP(=O)([O-])OP(=O)([O-])OC[C@H]1O[C@@H](N2C=NC3=C2N=CN=C3N)[C@H](O)[C@@H]1OP(=O)([O-])[O-]
- carboxyacetyl-[acyl-carrier protein] (MNXM731937; chebi:17330), C3H3O3S*, charge 0, SMILES [*]SC(=O)CC(=O)O
- CO2 (MNXM13; chebi:16526), CO2, charge 0, SMILES O=C=O
- 3-Oxo-glutaryl-[acyl-carrier protein] methyl ester (MNXM147799; biggM:ogmeACP)
- CoA (MNXM727276; chebi:57287), C21H32N7O16P3S, charge -4, SMILES CC(C)(COP(=O)([O-])OP(=O)([O-])OC[C@H]1O[C@@H](N2C=NC3=C2N=CN=C3N)[C@H](O)[C@@H]1OP(=O)([O-])[O-])[C@@H](O)C(=O)NCCC(=O)NCCS

The same reaction in each source database:
- BiGG: CO2 CO2 + Coenzyme A + 3-Oxo-glutaryl-[acyl-carrier protein] methyl ester = H+ + Malonyl-[acyl-carrier protein] + Malonyl-CoA methyl ester

Names: 3-Oxo-glutaryl-[ACP] methyl ester synthase

Source identifiers: BiGG OGMEACPS
MetaNetX MNXR102161
